EC 2.4.1.28: glucosyl-DNA beta-glucosyltransferase

Class: Transferases (EC 2.-.-.-) > Glycosyltransferases (EC 2.4.-.-) > Hexosyltransferases (EC 2.4.1.-)
Reaction catalysed:
- Transfers a beta-D-glucosyl residue from UDP-alpha-D-glucose to a glucosylhydroxymethylcytosine residue in DNA
